MPG: innate immunity interactions
Curated in InnateDB. Organism: Homo sapiens.

- APP interacts with MPG (physical association). protein array, PMID 21832049